# GFI1 (growth factor independent 1 transcriptional repressor)

Organism: Homo sapiens
Source: OmniPath curated transcription factor targets

Targets, with the resources that list them (8):
- BAX (BCL2 associated X, apoptosis regulator): CollecTRI, DoRothEA, DoRothEA-A, ExTRI, HTRI, HTRIdb, NTNU.Curated, SIGNOR, TRRUST; PMID 17213822, 8962093
- GUCY1B1 (guanylate cyclase 1 soluble subunit beta 1): CollecTRI, DoRothEA, ExTRI, TRRUST; PMID 14504408
- CDKN1A (cyclin dependent kinase inhibitor 1A): CollecTRI, DoRothEA, ExTRI, NTNU.Curated, TRRUST; PMID 16287849, 20190815
- CYP27B1 (cytochrome P450 family 27 subfamily B member 1): CollecTRI, DoRothEA, ExTRI, SIGNOR, TRRUST; PMID 15947108, 17207994
- MYC (MYC proto-oncogene, bHLH transcription factor): CollecTRI, DoRothEA, HTRI, HTRIdb; PMID 19522008
- GFI1B (growth factor independent 1B transcriptional repressor): CollecTRI, DoRothEA, DoRothEA-A, ExTRI, FANTOM4, HTRI, HTRIdb; PMID 15131254, 15718298, 16177182, 19522008
- NF1 (neurofibromin 1): CollecTRI, DoRothEA, TRRUST; PMID 14504408
- ELANE (elastase, neutrophil expressed): CollecTRI, DoRothEA, ExTRI, TRRUST; PMID 12778173, 16888099, 18328744, 19506020
